CRISP3 (cysteine-rich secretory protein 3)
Signalling relations curated in SPIKE. Organism: Homo sapiens.

- Interacts with: A1BG [PMID 15461460]